RHEA:35695: versiconal hemiacetal acetate reductase

Enzyme classification: EC 1.1.1.353, versiconal hemiacetal acetate reductase
Equation: (3S)-versiconol acetate + NADP(+) = (2S,3S)-versiconal hemiacetal acetate + NADPH + H(+)
Left side:
- (3S)-versiconol acetate [(3S)-versiconol acetate(1−)]: CHEBI:72673; formula C20H17O9, charge -1; SMILES CC(=O)OCC[C@H](CO)c1c([O-])cc2c(c1O)C(=O)c1c(O)cc(O)cc1C2=O
- NADP(+) [NADP(3−)]: CHEBI:58349; formula C21H25N7O17P3, charge -3; SMILES NC(=O)c1ccc[n+]([C@@H]2O[C@H](COP(=O)([O-])OP(=O)([O-])OC[C@H]3O[C@@H](n4cnc5c(N)ncnc54)[C@H](OP(=O)([O-])[O-])[C@@H]3O)[C@@H](O)[C@H]2O)c1
Right side:
- (2S,3S)-versiconal hemiacetal acetate [(2S,3S)-versiconal hemiacetal acetate(1−)]: CHEBI:77975; formula C20H15O9, charge -1; SMILES CC(=O)OCC[C@H]1c2c(cc3c(c2O)C(=O)c2c(O)cc([O-])cc2C3=O)O[C@@H]1O
- NADPH [NADPH(4−)]: CHEBI:57783; formula C21H26N7O17P3, charge -4; SMILES NC(=O)C1=CN([C@@H]2O[C@H](COP(=O)([O-])OP(=O)([O-])OC[C@H]3O[C@@H](n4cnc5c(N)ncnc54)[C@H](OP(=O)([O-])[O-])[C@@H]3O)[C@@H](O)[C@H]2O)C=CC1
- H(+) [hydron]: CHEBI:15378; formula H, charge 1; SMILES [H+]
Reaction SMILES (left to right): CC(=O)OCC[C@H](CO)C1=C([O-])C=C2C(=O)C3=C(C(=O)C2=C1O)C(O)=CC(O)=C3.NC(=O)C1=CC=C[N+]([C@@H]2O[C@H](COP(=O)([O-])OP(=O)([O-])OC[C@H]3O[C@@H](N4C=NC5=C4N=CN=C5N)[C@H](OP(=O)([O-])[O-])[C@@H]3O)[C@@H](O)[C@H]2O)=C1>>CC(=O)OCC[C@H]1C2=C(O)/C3=C(/C=C/2O[C@@H]1O)C(=O)C1=C(C3=O)C(O)=CC([O-])=C1.NC(=O)C1=CN([C@@H]2O[C@H](COP(=O)([O-])OP(=O)([O-])OC[C@H]3O[C@@H](N4C=NC5=C4N=CN=C5N)[C@H](OP(=O)([O-])[O-])[C@@H]3O)[C@@H](O)[C@H]2O)C=CC1.[H+]
Status: approved, chemically balanced.
Gene Ontology function: GO:0102975 versiconal hemiacetal acetate reductase activity
Cross-references: MetaCyc RXN-9490; KEGG R10399

Enzymes curated in Swiss-Prot (1 proteins, 1 organisms):
- Aspergillus parasiticus: vrdA, Versiconal hemiacetal acetate reductase (B9WYE6; experimental; PMID:19211038)

Literature: PMID:19211038, PMID:16349333
